Level of organisation: Molecular
Cell type: cuticle secreting cell
Organ: epithelium
Component: process chitin synthase activity (GO:0004100), action decreased
Upstream events: Decrease, Mis-timed ecdysone receptor-responsive nuclear receptor cascade
Downstream events: Decrease, Cuticular chitin content
Taxa (evidence): Anopheles gambiae (high), Tribolium castaneum (high), Trichoplusia ni (high), Hyalophora cecropia (high), Bradysia hygida (moderate), Mamestra brassicae (moderate), Chilo suppressalis (moderate), Locusta migratoria (moderate), Nilaparvata lugens (moderate), Aphis glycines (moderate), Lepeophtheirus salmonis (moderate), Panonychus citri (moderate), Grapholita molesta (moderate), Ectropis obliqua (moderate), Tigriopus japonicus (moderate)
Life stages: Larvae (high), Juvenile (high), Adult (moderate)
Sex: Unspecific (moderate)

Name: Inhibition, Chitin synthase 1
Key event 1522, AOP-Wiki

Part of:
- Chitin synthase 1 inhibition leading to mortality (AOP 360, as molecular initiating event)
- Ecdysone receptor antagonism leading to mortality via inhibition of chitin synthase 1 (AOP 606, as key event)

How it works:
Chitin synthases are essential enzymes for all organisms synthesizing chitin, for example arthropods and fungi (Latgé 2007; Merzendorfer 2011). Chitin synthases polymerize chitin and subsequently translocate chitin through the cell membrane (Merzendorfer 2006; Merzendorfer 2011). In arthropods, two isoforms of the chitin synthase are known, CHS1, which is responsible for the synthesis of cuticular chitin, and chitin synthase isoform 2, which synthesizes chitin in the midgut (Arakane et al. 2005). In this MIE, inhibition of CHS-1 is characterized. The biological state being measured is the activity of the enzyme. CHS-1 has an essential role in the cuticle biology, as it constitutes the last and most critical step in the chitin biosynthetic pathway by catalyzing the polymerization of UDP-GlcNAc to chitin (Merzendorfer and Zimoch 2003; Merzendorfer 2006).

How it is measured or detected:
Since the purification or even recombinant production of CHS-1 has not been achieved yet, the most common way is to use crude enzyme preparations for CHS-1 activity assays. It is noteworthy that in crude enzyme preparations of whole organisms both CHS isoforms, CHS-1 and CHS-2, are present. However, the expression of CHS-1 was shown to be much higher than CHS-2 in Anopheles gambiae (Zhang et al. 2012), therefore the effect of CHS-2 may be regarded as negligible. Alternatively, the digestive tract of the respective organism could be removed before producing the enzyme preparation. Different ways exist to detect the activity of the enzyme. One can incubate the enzyme preparation with radioactively labelled chitin precursors (e.g. 14C-UDP-GlcNAc) and measure radioactivity in the formed chitin chains by scintillation counting (Cohen 1982; Cohen and Casida 1990). Chitin synthase activity can also be measured in a non-radioactive way after the addition of precursors to a crude enzyme extract. There, the detection of CHS-1 activity involves the binding of chitin chains to wheat germ agglutinin (WGA) which possesses specific chitin binding properties (Lucero et al. 2002; Zhang and Yan Zhu 2013). The assay builds on the principle of a sandwich-ELISA, where chitin binds to a layer of WGA. A second layer of WGA which is conjugated to horseradish peroxidase (HRP) is then added and subsequently incubated with a HRP substrate. The cleavage of the HRP substrate leads to color formation and the amount of chitin synthesized can be determined colorimetrically.

Taxonomic applicability:
Taxonomic: Effect data for the occurrence of CHS1 inhibition exist from Dipteran, Lepidopteran and Coleopteran insect species. Sequence alignment of CHS1 protein sequences using the Sequence Alignment to Predict Across Species Susceptibility (SeqAPASS, https://seqapass.epa.gov/seqapass) tool, yielded susceptibility predictions for various insect species, arachnids and crustacean taxa such as branchiopods, hexanauplia, malocostraca and merostomata. However, most of the protein sequences were not identified as CHS1. The alignment of amino acid residues believed to be critical for ligand binding were therefore carried out with sequences identified as CHS1. Evidence was rated as high for species with a susceptibility prediction and effect data. Evidence was rated as moderate when only alignment data were available. Although most of the sequences are not annotated as CHS1, all arthropods rely on the synthesis of cuticular chitin therefore it is extremely likely that this MIE is applicable to the whole phylum of arthropods.
Life stage: This MIE is applicable for organisms undergoing continuous molt cycles. Namely larval stages of insects and all life stages of crustaceans and arachnids.
Sex: The MIE is applicable to all sexes.
Chemical: Substances known to trigger inhibit CHS-1 are of the family of pyrimidine nucleosides (e.g. polyoxin D, polyoxin B and nikkomycin Z) (Cohen and Casida 1982; Kuwano and Cohen 1984; Cohen and Casida 1990; Zhang and Yan Zhu 2013; Osada 2019). There also exists evidence for the phthalimide captan to inhibit CHS-1 activity in vitro (Cohen and Casida 1982). However, as phthalimides are known to covalently bind to thiol groups in proteins (Lukens and Sisler 1958), it is not clear if the inhibition is due to specific CHS-1 inhibition or due to unspecific protein binding.

References:
Arakane Y, Muthukrishnan S, Kramer KJ, Specht CA, Tomoyasu Y, Lorenzen MD, Kanost M, Beeman RW. 2005. The Tribolium chitin synthase genes TcCHS1 and TcCHS2 are specialized for synthesis of epidermal cuticle and midgut peritrophic matrix. Insect Mol Biol. 14(5):453–463. doi:10.1111/j.1365-2583.2005.00576.x.
Cohen E. 1982. In vitro chitin synthesis in an insect: formation and structure of microfibrils. Eur J Cell Biol. 26(2):289–294.
Cohen E, Casida JE. 1982. Properties and inhibition of insect integumental chitin synthetase. Pestic Biochem Physiol. 17(3):301–306. doi:10.1016/0048-3575(82)90141-9.
Cohen E, Casida JE. 1990. Insect and Fungal Chitin Synthetase Activity: Specificity of Lectins as Enhancers and Nucleoside Peptides as Inhibitors. Pestic Biochem Physiol. 37(3):249–253. doi:10.1016/0048-3575(90)90131-K.
Kuwano E, Cohen E. 1984. The use of a Tribolium chitin synthetase assay in studying the effects of benzimidazoles with a terpene moiety and related compounds. Agric Biol Chem. 48(6):1617–1620. doi:10.1080/00021369.1984.10866362.
Latgé JP. 2007. The cell wall: A carbohydrate armour for the fungal cell. Mol Microbiol. 66(2):279–290. doi:10.1111/j.1365-2958.2007.05872.x.
Lucero HA, Kuranda MJ, Bulik DA. 2002. A nonradioactive, high throughput assay for chitin synthase activity. Anal Biochem. 305(1):97–105. doi:10.1006/abio.2002.5594.
Lukens RJ, Sisler HD. 1958. 2-Thiazolidinethione-4-carboxylic acid from the reaction of captan with cysteine. Science (80- ). 127(3299):650. doi:10.1126/science.127.3299.650.
Merzendorfer H. 2006. Insect chitin synthases: A review. J Comp Physiol B Biochem Syst Environ Physiol. doi:10.1007/s00360-005-0005-3.
Merzendorfer H. 2011. The cellular basis of chitin synthesis in fungi and insects: Common principles and differences. Eur J Cell Biol. 90(9):759–769. doi:10.1016/j.ejcb.2011.04.014. http://dx.doi.org/10.1016/j.ejcb.2011.04.014.
Merzendorfer H, Zimoch L. 2003. Chitin metabolism in insects: structure, function and regulation of chitin synthases and chitinases. J Exp Biol. 206(24):4393 LP – 4412. doi:10.1242/jeb.00709. http://jeb.biologists.org/content/206/24/4393.abstract.
Osada H. 2019. Discovery and applications of nucleoside antibiotics beyond polyoxin. J Antibiot (Tokyo). 72(12):855–864. doi:10.1038/s41429-019-0237-1. http://dx.doi.org/10.1038/s41429-019-0237-1.
Zhang X, Yan Zhu K. 2013. Biochemical characterization of chitin synthase activity and inhibition in the African malaria mosquito, Anopheles gambiae. Insect Sci. 20(2):158–166. doi:10.1111/j.1744-7917.2012.01568.x.
Zhang X, Zhang J, Park Y, Zhu KY. 2012. Identification and characterization of two chitin synthase genes in African malaria mosquito, Anopheles gambiae. Insect Biochem Mol Biol. 42(9):674–682. doi:10.1016/j.ibmb.2012.05.005. http://dx.doi.org/10.1016/j.ibmb.2012.05.005.